Relations of Homo sapiens CATSPERB in Comparative Toxicogenomics Database, through Pathway Commons

CATSPERB is affected by 17beta-estradiol [PMID 31614463]; 4,4'-sulfonyldiphenol [PMID 31601247]; Aflatoxin B2 alpha [PMID 30157460]; benzo[a]pyrene [PMID 27901495, 30157460]; fulvestrant [PMID 31601247]; paracetamol [PMID 26690555]; progesterone [PMID 18070364]; silicon dioxide [PMID 25895662]; sodium arsenite [PMID 28589171]; valproic acid [PMID 29154799].